Relations of Homo sapiens SETP17 in Comparative Toxicogenomics Database, through Pathway Commons

SETP17 is affected by aristolochic acid A [PMID 33212167].